Organism: Pseudomonas aeruginosa PAO1
Location: Unknown
Specific function: N-acetyltransferase activity

Protein: conserved hypothetical protein (PA1472)